A compound

## Properties
* Formula: CCl3NO2
* Exact mass: 162.8995
* Mol weight: 164.37

## Classification
* Pesticides > Pesticides > Fungicides > Organochlorine fungicides

Name of this compound: Chloropicrin
KEGG compound C18445

## Cross-references
* CAS: 76-06-2
* PubChem: 124489119
